Category: Potassium voltage-gated channels
Organism: Homo sapiens
Source: HGNC, mainclass

Members (40):
KCNA1, KCNA10, KCNA2, KCNA3, KCNA4, KCNA5, KCNA6, KCNA7, KCNB1, KCNB2, KCNC1, KCNC2, KCNC3, KCNC4, KCND1, KCND2, KCND3, KCNF1, KCNG1, KCNG2, KCNG3, KCNG4, KCNH1, KCNH2, KCNH3, KCNH4, KCNH5, KCNH6, KCNH7, KCNH8, KCNQ1, KCNQ2, KCNQ3, KCNQ4, KCNQ5, KCNS1, KCNS2, KCNS3, KCNV1, KCNV2